Left side:
- beta-D-galactose [β-D-galactose] (outside): CHEBI:27667; formula C6H12O6, charge 0; SMILES OC[C@H]1O[C@@H](O)[C@H](O)[C@@H](O)[C@H]1O
- ATP [ATP(4−)]: CHEBI:30616; formula C10H12N5O13P3, charge -4; SMILES Nc1ncnc2c1ncn2[C@@H]1O[C@H](COP(=O)([O-])OP(=O)([O-])OP(=O)([O-])[O-])[C@@H](O)[C@H]1O
- H2O [water]: CHEBI:15377; formula H2O, charge 0; SMILES O
Right side:
- beta-D-galactose [β-D-galactose] (inside): CHEBI:27667; formula C6H12O6, charge 0; SMILES OC[C@H]1O[C@@H](O)[C@H](O)[C@@H](O)[C@H]1O
- ADP [ADP(3−)]: CHEBI:456216; formula C10H12N5O10P2, charge -3; SMILES Nc1ncnc2c1ncn2[C@@H]1O[C@H](COP(=O)([O-])OP(=O)([O-])[O-])[C@@H](O)[C@H]1O
- phosphate [hydrogenphosphate]: CHEBI:43474; formula HO4P, charge -2; SMILES O=P([O-])([O-])O
- H(+) [hydron]: CHEBI:15378; formula H, charge 1; SMILES [H+]
Reaction SMILES (left to right): OC[C@H]1O[C@@H](O)[C@H](O)[C@@H](O)[C@H]1O.NC1=NC=NC2=C1N=CN2[C@@H]1O[C@H](COP(=O)([O-])OP(=O)([O-])OP(=O)([O-])[O-])[C@@H](O)[C@H]1O.[H]O[H]>>OC[C@H]1O[C@@H](O)[C@H](O)[C@@H](O)[C@H]1O.NC1=NC=NC2=C1N=CN2[C@@H]1O[C@H](COP(=O)([O-])OP(=O)([O-])[O-])[C@@H](O)[C@H]1O.O=P([O-])([O-])O.[H+]
Status: approved, transport across a membrane, chemically balanced.

These participants make up RHEA:30011: beta-D-galactose(out) + ATP + H2O = beta-D-galactose(in) + ADP + phosphate + H(+)
Gene Ontology function: GO:0102014 beta-D-galactose-importing ATPase activity
Cross-references: EcoCyc ABC-18-RXN; MetaCyc ABC-18-RXN
